Drug: Sodium prasterone sulfate hydrate (JP18)
KEGG drug D01616
Also called: Mylis (TN)

[Properties]
* Formula: C19H27O5S. 2H2O. Na
* Exact mass: 426.1688
* Mol weight: 426.50

[Efficacy]
* Accelerator (cervical ripening), Androgen receptor agonist

[Targets]
* NR3C4 (AR)
* NR3A (ESR)

[Pathways of the targets]
* Estrogen signaling pathway (hsa04915)

[Class]
* Hormonal agent
* DG01590  Androgen receptor agonist
* DG01605  Anabolic steroid

[Classification]
* Anatomical Therapeutic Chemical (ATC) classification > A ALIMENTARY TRACT AND METABOLISM > A14 ANABOLIC AGENTS FOR SYSTEMIC USE > A14A ANABOLIC STEROIDS > A14AA Androstan derivatives > A14AA07 Prasterone
* Anatomical Therapeutic Chemical (ATC) classification > G GENITO URINARY SYSTEM AND SEX HORMONES > G03 SEX HORMONES AND MODULATORS OF THE GENITAL SYSTEM > G03X OTHER SEX HORMONES AND MODULATORS OF THE GENITAL SYSTEM > G03XX Other sex hormones and modulators of the genital system > G03XX01 Prasterone
* Drug groups > Hormonal agent > DG01590  Androgen receptor agonist > DG01605  Anabolic steroid > DG00141  Prasterone
* Target-based classification of drugs > Nuclear receptors > Estrogen like receptors > Estrogen receptor > NR3A (ESR)
* Target-based classification of drugs > Nuclear receptors > Estrogen like receptors > 3-Ketosteroid receptor > NR3C4 (AR)
* Drugs listed in the Japanese Pharmacopoeia > Chemicals

[Comment]
* Androstan derivative
* ATC code: A14AA07 G03XX01
* Chemical structure group: DG00141
* Product (DG00141): D08409<US>

[Cross-references]
* CAS: 78590-17-7
* PubChem: 7848679
* LigandBox: D01616
